Reaction: O-ureido-L-serine + H(+) + acetate = O-acetyl-L-serine + hydroxyurea
Mass and charge balanced.
Compounds:
- O-ureido-L-serine (MNXM145791; chebi:73389), C4H9N3O4, charge 0, SMILES NC(=O)NOC[C@H]([NH3+])C(=O)[O-]
- H(+) (MNXM1; mnx:PROTON), H, charge 1, SMILES [H+]
- acetate (MNXM26; chebi:30089), C2H3O2, charge -1, SMILES CC(=O)[O-]
- O-acetyl-L-serine (MNXM418; chebi:58340), C5H9NO4, charge 0, SMILES CC(=O)OC[C@H]([NH3+])C(=O)[O-]
- hydroxyurea (MNXM56954; chebi:44423), CH4N2O2, charge 0, SMILES [H]ON([H])C(=O)N([H])[H]

The same reaction in each source database:
- KEGG: O-Acetyl-L-serine + Hydroxyurea <=> O-Ureido-L-serine + Acetate
- MetaCyc: O-acetyl-L-serine + hydroxyurea => O-ureido-L-serine + acetate + H+
- Rhea: hydroxyurea + O-acetyl-L-serine = O-ureido-L-serine + acetate + H(+)
- ModelSEED: O-Acetyl-L-serine + Hydroxyurea = Acetate + H+ + O-Ureido-L-serine

Names: O-acetyl-L-serine:hydroxyurea 2-amino-2-carboxyethyltransferase; O-ureido-L-serine synthase
EC numbers: 2.6.99.3 (O-ureido-L-serine synthase)
Source identifiers: KEGG R10461, MetaCyc RXN-14458, Rhea 36263, ModelSEED rxn40255
MetaNetX MNXR113800
